SynGO synapse annotation of Daam1
GO-CAM causal activity model. Organism: Rattus norvegicus.
Rationale: Figure 1,3: Piccolo (PCLO) antibody immunoprecipitation from P4 rat brain yields Daam1. Figure 2: Daam1 is enriched in synaptosomal fractions and co-localizes with Piccolo in immmunostaining of cultured hippocampal neurons (16 DIV).. Experimental description: Figure 1: "Piccolo antibody immunoprecipitation from P4 rat brain" antibody: Daam1/Mouse monoclonal (Abcam) selected uniprot accession was the top-hit in BLAST from mouse swissprot record (there is none for rat Daam1)
Gene products: Daam1

Annotated activities:
1. activity of Daam1 [cell fractionation, cell-based assay, confocal microscopy, direct assay, immunodetection assay, qualitative western immunoblotting: PMID 25897839]
   occurs in: presynapse (part of hippocampal formation) [PMID 25897839]